MNXR112472: R08986

Reaction: N(1),N(5),N(10)-tris[(E)-feruloyl]spermidine (MNXM1370656) = N(1),N(5),N(10)-tris[(E)-5-hydroxyferuloyl]spermidine (MNXM1372239)
Not balanced or not checked.
Compounds:
- N(1),N(5),N(10)-tris[(E)-feruloyl]spermidine (MNXM1370656; chebi:232326), C37H43N3O9, charge 0, SMILES COC1=CC(/C=C/C(=O)N(CCCCNC(=O)/C=C/C2=CC(OC)=C(O)C=C2)CCCNC(=O)/C=C/C2=CC(OC)=C(O)C=C2)=CC=C1O
- N(1),N(5),N(10)-tris[(E)-5-hydroxyferuloyl]spermidine (MNXM1372239; chebi:232335), C37H43N3O12, charge 0, SMILES COC1=CC(/C=C/C(=O)N(CCCCNC(=O)/C=C/C2=CC(OC)=C(O)C(O)=C2)CCCNC(=O)/C=C/C2=CC(OC)=C(O)C(O)=C2)=CC(O)=C1O
EC numbers: 1.14.13.-

The same reaction in each source database:
- KEGG R08986: N1,N5,N10-Triferuloyl spermidine <=> N1,N5,N10-Tri(hydroxyferuloyl) spermidine
- ModelSEED rxn15890 (R08986): N1,N5,N10-Triferuloyl spermidine = N1,N5,N10-Tri-(hydroxyferuloyl)-spermidine
